Telmisartan (JP18/USP/INN)
KEGG drug D00627
Also called: Micardis (TN)

[Properties]
- Formula: C33H30N4O2
- Exact mass: 514.2369
- Mol weight: 514.62

[Efficacy]
- Antihypertensive, Angiotensin II receptor antagonist

[Diseases]
- Hypertension

[Targets]
- AGTR1

[Pathways of the targets]
- Neuroactive ligand-receptor interaction (hsa04080)
- Adrenergic signaling in cardiomyocytes (hsa04261)
- Vascular smooth muscle contraction (hsa04270)
- Renin-angiotensin system (hsa04614)

[Metabolism]
- Enzyme: UGT

[Class]
- Cardiovascular agent
- DG01925  Renin-angiotensin system inhibitor
- DG01495  Angiotensin II receptor antagonist
- DG03231  Antihypertensive
- DG01495  Angiotensin II receptor antagonist
- Metabolizing enzyme substrate
- DG02924  UGT substrate

[Products]
- TELMISARTAN (A-S Medication Solutions), TELMISARTAN (A-S Medication Solutions), TELMISARTAN (Alembic Pharmaceuticals Limited), TELMISARTAN (Alembic Pharmaceuticals), TELMISARTAN (Amneal Pharmaceuticals LLC), TELMISARTAN (Amneal Pharmaceuticals of New York LLC), TELMISARTAN (Ascend Laboratories), TELMISARTAN (Aurobindo Pharma Limited), TELMISARTAN (AvKARE), TELMISARTAN (Bryant Ranch Prepack), TELMISARTAN (Bryant Ranch Prepack), TELMISARTAN (Bryant Ranch Prepack), TELMISARTAN (Bryant Ranch Prepack), TELMISARTAN (Bryant Ranch Prepack), TELMISARTAN (Bryant Ranch Prepack), TELMISARTAN (Bryant Ranch Prepack), TELMISARTAN (Bryant Ranch Prepack), TELMISARTAN (Cadila Pharmaceuticals Limited), TELMISARTAN (Chartwell RX), TELMISARTAN (Glenmark Pharmaceuticals), TELMISARTAN (Jubilant Cadista Pharmacuticals), TELMISARTAN (Lifestar Pharma LLC), TELMISARTAN (Macleods Pharmaceuticals Limited), TELMISARTAN (Micro Labs Limited), TELMISARTAN (Modavar Pharmaceuticals LLC), TELMISARTAN (Mylan Pharmaceuticals), TELMISARTAN (NorthStar RxLLC), TELMISARTAN (NuCare Pharmaceuticals), TELMISARTAN (NuCare Pharmaceuticals), TELMISARTAN (PD-Rx Pharmaceuticals), TELMISARTAN (Preferred Pharmaceuticals), TELMISARTAN (Preferred Pharmaceuticals), TELMISARTAN (Preferred Pharmaceuticals), TELMISARTAN (Preferred Pharmaceuticals), TELMISARTAN (Preferred Pharmaceuticals), TELMISARTAN (Proficient Rx LP), TELMISARTAN (REMEDYREPACK), TELMISARTAN (REMEDYREPACK), TELMISARTAN (REMEDYREPACK), TELMISARTAN (Solco Healthcare US), TELMISARTAN (Zydus Lifesciences Limited), TELMISARTAN (Zydus Pharmaceuticals USA)

[Classification]
- Anatomical Therapeutic Chemical (ATC) classification > C CARDIOVASCULAR SYSTEM > C09 AGENTS ACTING ON THE RENIN-ANGIOTENSIN SYSTEM > C09C ANGIOTENSIN II RECEPTOR BLOCKERS (ARBs), PLAIN > C09CA Angiotensin II receptor blockers (ARBs), plain > C09CA07 Telmisartan
- USP drug classification > Cardiovascular Agents > Angiotensin II Receptor Antagonists > Telmisartan
- Therapeutic category of drugs in Japan > 2  Agents affecting individual organs > 21  Cardiovascular agents > 214  Antihypertensives > 2149  Others
- Drug groups > Cardiovascular agent > DG01925  Renin-angiotensin system inhibitor > DG01495  Angiotensin II receptor antagonist
- Drug groups > Cardiovascular agent > DG03231  Antihypertensive > DG01495  Angiotensin II receptor antagonist
- Drug groups > Metabolizing enzyme substrate > DG02924  UGT substrate
- Drug classes > Cardiovascular agent > DG01495  Angiotensin II receptor antagonist
- Drug classes > Cardiovascular agent > DG03231  Antihypertensive
- Target-based classification of drugs > G Protein-coupled receptors > Rhodopsin family > Angiotensin > AGTR1
- Drugs listed in the Japanese Pharmacopoeia > Chemicals
- New drug approvals in Europe [br08329.html] > European public assessment reports (EPAR) authorised medicine
- New drug approvals in Japan [br08318.html] > Drugs with new active ingredients
- Drug metabolizing enzymes and transporters [br08309.html] > Drug metabolizing enzymes

[Comment]
- Same as: C07710
- Therapeutic category: 2149
- ATC code: C09CA07
- Product: D00627<JP/US>
- Product (mixture): D09219<JP/US> D09743<JP/US> D10805<JP>

[Cross-references]
- CAS: 144701-48-4
- PubChem: 7847693
- PDB-CCD: TLS[PDBj]
- LigandBox: D00627
- NIKKAJI: J556.167A
